MNXR199245: 4-carboxy-3-alkylbut-2-enoyl-[acyl-carrier protein] carboxy-lyase

Reaction: CO2 (MNXM13) + 3-Alkylbut-2-enoyl-[acyl-carrier protein] (MNXM1562553) = 4-Carboxy-3-alkylbut-2-enoyl-[acyl-carrier protein] (MNXM1562552)
Mass and charge balanced.
Compounds:
- CO2 (MNXM13; chebi:16526), CO2, charge 0, SMILES O=C=O
- 3-Alkylbut-2-enoyl-[acyl-carrier protein] (MNXM1562553; keggC:C22836), C4H4OS*2, charge 0, SMILES [*]SC(=O)/C=C(\[*])C
- 4-Carboxy-3-alkylbut-2-enoyl-[acyl-carrier protein] (MNXM1562552; keggC:C22835), C5H4O3S*2, charge 0, SMILES [*]SC(=O)/C=C(\[*])CC(=O)O
EC numbers: 4.1.1.125 (4-carboxy-3-alkylbut-2-enoyl-[ACP] decarboxylase)

The same reaction in each source database:
- KEGG R13225 (4-carboxy-3-alkylbut-2-enoyl-[acyl-carrier protein] carboxy-lyase): 4-Carboxy-3-alkylbut-2-enoyl-[acyl-carrier protein] <=> 3-Alkylbut-2-enoyl-[acyl-carrier protein] + CO2
